RHEA:52456: testosterone + UDP-alpha-D-glucuronate = testosterone 17-O-(beta-D-glucuronate) + UDP + H(+)

Left side:
- testosterone: CHEBI:17347; formula C19H28O2, charge 0; SMILES C[C@]12CC[C@H]3[C@@H](CCC4=CC(=O)CC[C@@]43C)[C@@H]1CC[C@@H]2O
- UDP-alpha-D-glucuronate [UDP-α-D-glucuronate(3−)]: CHEBI:58052; formula C15H19N2O18P2, charge -3; SMILES O=C([O-])[C@H]1O[C@H](OP(=O)([O-])OP(=O)([O-])OC[C@H]2O[C@@H](n3ccc(=O)[nH]c3=O)[C@H](O)[C@@H]2O)[C@H](O)[C@@H](O)[C@@H]1O
Right side:
- testosterone 17-O-(beta-D-glucuronate) [testosterone 17-O-(β-D-glucuronide)(1−)]: CHEBI:136639; formula C25H35O8, charge -1; SMILES C[C@]12CC[C@H]3[C@@H](CCC4=CC(=O)CC[C@@]43C)[C@@H]1CC[C@@H]2O[C@@H]1O[C@H](C(=O)[O-])[C@@H](O)[C@H](O)[C@H]1O
- UDP [UDP(3−)]: CHEBI:58223; formula C9H11N2O12P2, charge -3; SMILES O=c1ccn([C@@H]2O[C@H](COP(=O)([O-])OP(=O)([O-])[O-])[C@@H](O)[C@H]2O)c(=O)[nH]1
- H(+) [hydron]: CHEBI:15378; formula H, charge 1; SMILES [H+]
Reaction SMILES (left to right): [H][C@@]12CCC3=CC(=O)CC[C@]3(C)[C@@]1([H])CC[C@]1(C)[C@@H](O)CC[C@@]21[H].O=C1C=CN([C@@H]2O[C@H](COP(=O)([O-])OP(=O)([O-])O[C@H]3O[C@H](C(=O)[O-])[C@@H](O)[C@H](O)[C@H]3O)[C@@H](O)[C@H]2O)C(=O)N1>>[H][C@@]12CCC3=CC(=O)CC[C@]3(C)[C@@]1([H])CC[C@]1(C)[C@@H](O[C@@H]3O[C@H](C(=O)[O-])[C@@H](O)[C@H](O)[C@H]3O)CC[C@@]21[H].O=C1C=CN([C@@H]2O[C@H](COP(=O)([O-])OP(=O)([O-])[O-])[C@@H](O)[C@H]2O)C(=O)N1.[H+]
Status: approved, chemically balanced.
Gene Ontology function: GO:0015020 glucuronosyltransferase activity
Specific form of: alcohol glucuronate acceptor + UDP-alpha-D-glucuronate = a beta-D-glucuronoside + UDP + H(+) (RHEA:63692)

Enzymes curated in Swiss-Prot (6 proteins, 3 organisms):
- Homo sapiens (Human): UGT2B17, UDP-glucuronosyltransferase 2B17 (O75795; physiological direction left-to-right; experimental; PMID:19022937); UGT2A1, UDP-glucuronosyltransferase 2A1 (P0DTE4; physiological direction left-to-right; experimental; PMID:19022937)
- Mus musculus (Mouse): Ugt2b17, UDP-glucuronosyltransferase 2B17 (P17717; physiological direction left-to-right; by similarity); Ugt2a1, UDP-glucuronosyltransferase 2A1 (Q80X89; physiological direction left-to-right; by similarity)
- Rattus norvegicus (Rat): Ugt2b17, UDP-glucuronosyltransferase 2B17 (P08542; physiological direction left-to-right; by similarity); Ugt2a1, UDP-glucuronosyltransferase 2A1 (P36510; physiological direction left-to-right; by similarity)

Literature: PMID:19022937
